DFFB (DNA fragmentation factor, 40kDa, beta polypeptide (caspase-activated DNase))
Signalling relations curated in SPIKE. Organism: Homo sapiens.

Member of: DFFA/B (complex)
Upstream: CREB1 activates (+) DFFB by transcription regulation. CREB1 TF target genes [Sherman 2010, PMID 20864035]
Upstream: CASP3 regulates (effect not stated) DFFB by indirect. Extracted automatically from Kegg XML filespath:hsa04210
Upstream: DFFA inhibits (-) DFFB by physical interaction [McCarty 1999, PMID 10527860] [Otomo 2000, PMID 10932250]
Downstream: DFFB activates (+) DNA fragmentation by transcription regulation [Liu 1997, PMID 9108473]
Interacts with: DFFA (Y2H) [PMID 9108473, 17145710, 17353931]